Inhibition, Fin regeneration
Key event 1761, AOP-Wiki

Level of organisation: Tissue
Organ: fin
Component: process fin regeneration (GO:0031101), object blastemal cell (CL:0000354), action decreased
Upstream events: Altered Bone Cell Homeostasis
Downstream events: Reduced, Swimming performance
Taxa (evidence): teleost fish (high)
Life stages: All life stages (high)
Sex: Unspecific (high)

Part of:
- Glucocorticoid Receptor Agonism Leading to Impaired Fin Regeneration (AOP 334, as key event)

How it works:
Fin regeneration is a naturally occurring process in fish (Fu et al., 2013). Fin regeneration is a complex process involving coordinated cellular processes such as cellular signaling, differentiation, and migration (Wehner & Weidinger, 2015). Commonly known signaling pathways such as activin signaling, notch signaling and wnt signaling all play a role in the process of fin regeneration (Wehner & Weidinger, 2015). Poss et al (2003) outline fin regeneration as follows:
- Damaged vertebrate organs heal through either repair or regeneration
- Repair: characterized by heavy inflammation, fibrosis and formation of a collagen-rich connective tissue scar, believed to be permanent.
- Regeneration: damaged or lost structure is perfectly or nearly perfectly replaced
- Blastlema – a mass of proliferative, pluripotent, progenitor cells
- Within 1-3 h, thin epidermal layer covers wound – can occur in dissected or explanted fin regenerates
- 12-18 h, epidermis accumulates through cell migration – β-catenin is an early molecular marker of fin regeneration – presumed to function in helping to mediate cell migration.
- Formation of the blastlema is a hallmark of epimorphic regeneration – proliferative mass of mesenchymal cells that gives rise to the new structures
- Switch from blastlema formation to proliferative outgrowth occurs around 4 d post-amputation (at 25 C). -regenerate consists of mature blastlema (distal) and proximally positioned differentiating tissue – consisting of at least two cell types – scleroblasts (bone forming) and fibroblast-like cells.
- Wfgf expression is markedly higher during outgrowth phase than during blastlema formation
- Wnt3a is not detected during blastlema formation, but is up-regulated in distal portion of epidermis during regenerative outgrowth.
- Distal blastema is composed of slow- or non-proliferative cells – mxsb positive
- Proximal blastemal is rapidly proliferative
- Immediately proximal to the PB is the patterning zone (PZ) or differentiation zone, consists of scleroblasts and differentiating mesenchymal cells. Sonic hedgehog (shh) aligns with the border between PB and PZ (DZ)
- Shh is thought to be responsible for scleroblast alignment and proliferation
Many, if not all the genes required for regeneration will also be required during embryonic development - this suggests contaminant mixtures that prevent fin regeneration would likely be developmentally toxic as well.

How it is measured or detected:
- A consistent method of fin measurement was found by measuring the length of the top fin ray, bottom fin ray, and middle fin ray, as well as the total area of the fin.
- Ellis et al. (2008) have used a fin index where Fin Index = 100 x (Fin Length/Total Length).

Taxonomic applicability:
Fin regeneration has been observed in many species including the qingbo (Spinibarbus sinensis), the common carp (Cyprinus carpio) the goldfish (Carassius auratus; Fu et al., 2013), zebrafish (Danio rerio; Sengupta et al., 2012) and fathead minnow (Pimephales promelas), allowing the inferral of fin regeneration being universal to all ray-finned fish (teleost).

References:
Ellis T, Hoyle I, Oidtmann B, Turnbull JF, Jacklin TE, Knowles TG. 2009. Further development of the “Fin Index” method for quantifying fin erosion in rainbow trout. Aquaculture 289: 283-288. doi:10.1016/j.aquaculture.2009.01.022
Fu C, Cao ZD, Fu SJ. 2013. The effects of caudal fin loss and regeneration on the swimming performance of three cyprinid fish species with different swimming capactities. The Journal of Experimental Biology 216:3164-3174. doi:10.1242/jeb.084244
Poss KD, Shen J, Keating MT, Nechiporuk A. 2003. Tales of Regeneration in Zebrafish. Developmental Dynamics 226:202-210. DOI 10.1002/dvdy.10220
Wehner D, Weidinger G. 2015. Signaling networks organizing regenerative growth of the zebrafish fin. Trends in Genetics 31 (6):336-343. http://dx.doi.org/10.1016/j.tig.2015.03.012